A KEGG ortholog group

## Diseases
Combined immunodeficiency (H00093)

## Functional classification
KEGG Orthology (KO) > Brite Hierarchies > Protein families: genetic information processing > Membrane trafficking
KEGG Orthology (KO) > Brite Hierarchies > Protein families: signaling and cellular processes > Exosome
Membrane trafficking > Endoplasmic reticulum (ER) - Golgi transport > Retrieval pathways > Coat protein complex I (COP-I)
Exosome > Exosomal proteins > Exosomal proteins of haemopoietic cells  (B-cell, T-cell, DC-cell, reticulocyte, and mast cell)

This ortholog is coatomer subunit gamma.
KEGG ortholog K17267
Symbol: COPG

## Genes in model organisms
Homo sapiens (human): COPG1, COPG2
Mus musculus (house mouse): Copg2, Copg1
Drosophila melanogaster (fruit fly): gammaCOP
Caenorhabditis elegans (nematode): copg-1
Saccharomyces cerevisiae (budding yeast): SEC21
Arabidopsis thaliana (thale cress): AT4G34450
Rattus norvegicus (rat): Copg1, Copg2
Danio rerio (zebrafish): copg2
Schizosaccharomyces pombe (fission yeast): sec21
Oryza sativa japonica (Japanese rice): OJ1626B05.5, OsJ_23473

## References
Wang YN et al. COPI-mediated retrograde trafficking from the Golgi to the ER regulates EGFR nuclear transport. Biochem Biophys Res Commun 399:498-504 (2010) doi:10.1016/j.bbrc.2010.07.096
